MNXR153862: 2 hydroxy 3 methylpentanoate transport

Reaction: PMF (MNXM01) [side 1] + 2 hydroxy 3 methyl pentanoate (MNXM1091698) [side 1] = PMF (MNXM01) [side 2] + 2 hydroxy 3 methyl pentanoate (MNXM1091698) [side 2]
Mass and charge balanced. Transport between compartments.

The same reaction in each source database:
- BiGG 2H3MPt (2 hydroxy 3 methylpentanoate transport): H+ [extracellular] + 2 hydroxy 3 methyl pentanoate [extracellular] = H+ [cytosol] + 2 hydroxy 3 methyl pentanoate [cytosol]
